Organism: Homo sapiens
Source: CollecTRI2
Regulator class: other regulator or complex
Content: signed links from curated resources and from text mining of abstracts (ExTRI2); counts in brackets are statements of an increase or a decrease

Activated targets (3):
- KDR (kinase insert domain receptor): GOA; PMID 20596610
- FLT1 (fms related receptor tyrosine kinase 1): GOA; PMID 20596610
- VEGFA (vascular endothelial growth factor A): GOA; PMID 20596610

Regulator: ADM2 (adrenomedullin 2)
